EC 1.2.7.12: formylmethanofuran dehydrogenase (BRENDA) (part 2 of 2)

pH range:
- 6.5-7.5 (no activity below pH 6.5, maximal activity above pH 7.5); Methanothermobacter wolfeii [Schmitz 1992a]

Temperature optimum:
- 65 °C (assay at); Archaeoglobus fulgidus, Archaeoglobus lithotrophicus, Archaeoglobus profundus, Ferroglobus placidus [Vornolt 1995, Vorholt 1997c]
- 70 °C; Methanothermobacter thermautotrophicus, Methanosarcina barkeri [Bertram 1994a, Karrasch 1990a, Börner 1991]
- 70 °C (tungsten-substituted molybdenum enzyme and non-substituted molybdenum enzyme); Methanothermobacter wolfeii [Schmitz 1992b]

Temperature range:
- 25-70 °C (25°C: less than 5% of maximal activity, 60°C: about 90% of maximal activity, 70°C: maximal activity); Methanothermobacter thermautotrophicus [Bertram 1994a]

pI:
- 5.6 (calculated from amino acid sequence); Desulfitobacterium hafniense [Axelrod 2010]
- 6.1 (calculated from amino acid sequence); Thermoplasma acidophilum [Axelrod 2010]
- 6.2 (calculated from amino acid sequence); Syntrophus aciditrophicus [Axelrod 2010]

Thermal stability:
- 55 °C (pH 7.4, thermostable up to); Methanothermobacter wolfeii [Schmitz 1992a]
- 65 °C (pH 7.4, in presence of 0.1 M ammonium sulfate, 0.1 M potassium sulfate, and 0.5 M potassium chloride, thermostable up to); Methanothermobacter wolfeii [Schmitz 1992a]

Stability:
- enzyme in crude enzyme extract is unstable to freezing; Methanosarcina barkeri [Karrasch 1990a]

Crystal structure:
- nanodroplet vapor diffusion method, using 0.01 M nickel chloride, 20% (w/v) PEG MME 2000 and 0.1 M Tris pH 8.5; Syntrophus aciditrophicus [Axelrod 2010]
- nanodroplet vapor diffusion method, using 0.2 M magnesium nitrate and 20% (w/v) PEG 3350 or 10% (w/v) PEG 8000, 0.2 M zinc acetate and 0.1 M MES pH 6.0; Thermoplasma acidophilum [Axelrod 2010]
- nanodroplet vapor diffusion method, using 0.2 M MgCl2 and 20% (w/v) PEG 3350; Desulfitobacterium hafniense [Axelrod 2010]

Cloning:
- expressed in Escherichia coli; Thermoplasma acidophilum, Desulfitobacterium hafniense, Syntrophus aciditrophicus [Axelrod 2010]
- expression of the six genes of the fmd operon in Escherichia coli; Methanosarcina barkeri [Vorholt 1996]

Purification:
- molybdenum-containing isoenzyme; Methanothermobacter wolfeii [Schmitz 1992a]
- nickel-chelating resin column chromatography; Thermoplasma acidophilum, Desulfitobacterium hafniense, Syntrophus aciditrophicus [Axelrod 2010]
- partial; Archaeoglobus fulgidus [Schmitz 1991]
- Poly-Prep resin column chromatography; Methanothermobacter marburgensis [Costa 2010]
- tungsten-containing isoenzyme; Methanothermobacter thermautotrophicus [Bertram 1994c]

Names used:
- CHO-methanofuran dehydrogenase; Methanosarcina barkeri [Meuer 2002]
- CHO-MFR dehydrogenase; Methanosarcina barkeri [Meuer 2002]
- Fmd; Methanosarcina barkeri [Meuer 2002]
- FmdE; Thermoplasma acidophilum, Desulfitobacterium hafniense, Syntrophus aciditrophicus [Axelrod 2010]
- formyl-methanofuran dehydrogenase; Methanothermobacter marburgensis [Kaster 2011]
- formyl-MFR dehydrogenase; Methanothermobacter marburgensis [Costa 2010]
- Fwd; Methanothermobacter marburgensis [Costa 2010]
- FWD1 (isoform); Methanosarcina acetivorans [Matschiavelli 2015]
- FWD2 (isoform); Methanosarcina acetivorans [Matschiavelli 2015]
- FwdA-DFGH/FwdAFmdBCE; Methanothermobacter marburgensis [Kaster 2011]
- molybdenum-type formylmethanofuran dehydrogenase; Methanosarcina acetivorans [Rohlin 2010]
- PF02663; Thermoplasma acidophilum, Desulfitobacterium hafniense, Syntrophus aciditrophicus [Axelrod 2010]
- tungsten-dependent formylmethanofuran dehydrogenase; Methanosarcina acetivorans [Matschiavelli 2015]
- tungsten-type formylmethanofuran dehydrogenase; Methanosarcina acetivorans [Rohlin 2010]

References:
[Vorholt 1996] Vorholt, J.A.; Vaupel, M.; Thauer, R.K. A polyferredoxin with eight [4Fe-4S] clusters as a subunit of molybdenum formylmethanofuran dehydrogenase from Methanosarcina barkeri (1996), Eur. J. Biochem., 236, 309-317.
[Bertram 1994a] Bertram, P.A.; Thauer, R.K. Thermodynamics of the formylmethanofuran dehydrogenase reaction in Methanobacterium thermoautotrophicum (1994), Eur. J. Biochem., 226, 811-818.
[Schmitz 1992a] Schmitz, R.A.; Albracht, S.P.J.; Thauer, R.K. A molybdenum and a tungsten isoenzyme of formylmethanofuran dehydrogenase in the thermophilic archaeon Methanobacterium wolfei (1992), Eur. J. Biochem., 209, 1013-1018.
[Karrasch 1990a] Karrasch, M.; Börner, G.; Enssle, M.; Thauer, R.K. The molybdoenzyme formylmethanofuran dehydrogenase from Methanosarcina barkeri contains a pterin cofactor (1990), Eur. J. Biochem., 194, 367-372.
[Schmitz 1992b] Schmitz, R.A.; Albracht, S.P.J.; Thauer, R.K. Properties of the tungsten-substituted molybdenum formylmethanofuran dehydrogenase from Methanobacterium wolfei (1992), FEBS Lett., 309, 78-81.
[Börner 1991] Börner, G.; Karrasch, M.; Thauer, R.K. Molybdopterin adenine dinucleotide and molybdopterin hypoxanthine dinucleotide in formylmethanofuran dehydrogenase from Methanobacterium thermoautotrophicum (Marburg) (1991), FEBS Lett., 290, 31-34.
[Bertram 1994c] Bertram, P.A.; Schmitz, R.A.; Linder, D.; Thauer, R.K. Tungstate can substitute for molybdate in sustaining growth of Methanobacterium thermoautotrophicum. Identification and characterization of a tungsten isoenzyme of formylmethanofuran dehydrogenase (1994), Arch. Microbiol., 161, 220-228.
[Schmitz 1991] Schmitz, R.A.; Linder, D.; Stetter, K.O.; Thauer, R.K. N5,N10-Methylenetetrahydromethanopterin reductase (coenzyme F420-dependent) and formylmethanofuran dehydrogenase from the hyperthermophile Archaeoglobus fulgidus (1991), Arch. Microbiol., 156, 427-434.
[Axelrod 2010] Axelrod, H.L.; Das, D.; Abdubek, P.; Astakhova, T.; Bakolitsa, C.; Carlton, D.; Chen, C.; Chiu, H.J.; Clayton, T.; Deller, M.C.; et al Structures of three members of Pfam PF02663 (FmdE) implicated in microbial methanogenesis reveal a conserved alpha+beta core domain and an auxiliary C-terminal treble-clef zinc finger (2010), Acta Crystallogr. Sect. F, 66, 1335-1346.
[Rohlin 2010] Rohlin, L.; Gunsalus, R.P.; BMC Microbiol. 10, 62 (2010) Carbon-dependent control of electron transfer and central carbon pathway genes for methane biosynthesis in the Archaean, Methanosarcina acetivorans strain C2A
[Costa 2010] Costa, K.C.; Wong, P.M.; Wang, T.; Lie, T.J.; Dodsworth, J.A.; Swanson, I.; Burn, J.A.; Hackett, M.; Leigh, J.A. Protein complexing in a methanogen suggests electron bifurcation and electron delivery from formate to heterodisulfide reductase (2010), Proc. Natl. Acad. Sci. USA, 107, 11050-11055.
[Vornolt 1995] Vornolt, J.; Kunow, J.; Stetter, K.; Thauer, R. Enzymes and coenzymes of the carbon monoxide dehydrogenase pathway for autotrophic CO2 fixation in Archaeoglobus lithotrophicus and the lack of carbon monoxide dehydrogenase in the heterotrophic A. profundus (1995), Arch. Microbiol., 163, 112-118.
[Vorholt 1997c] Vorholt, J.A.; Hafenbradl, D.; Stetter, K.O.; Thauer, R.K. Pathways of autotrophic CO2 fixation and of dissimilatory nitrate reduction to N2O in Ferroglobus placidus (1997), Arch. Microbiol., 167, 19-23.
[Kaster 2011] Kaster, A.; Moll, J.; Parey, K.; Thauer, R. Coupling of ferredoxin and heterodisulfide reduction via electron bifurcation in hydrogenotrophic methanogenic archaea (2011), Proc. Natl. Acad. Sci. USA, 108, 2981-2986.
[Matschiavelli 2015] Matschiavelli, N.; Rother, M. Role of a putative tungsten-dependent formylmethanofuran dehydrogenase in Methanosarcina acetivorans (2015), Arch. Microbiol., 197, 379-388.
[Meuer 2002] Meuer, J.; Kuettner, H.C.; Zhang, J.K.; Hedderich, R.; Metcalf, W.W. Genetic analysis of the archaeon Methanosarcina barkeri Fusaro reveals a central role for Ech hydrogenase and ferredoxin in methanogenesis and carbon fixation (2002), Proc. Natl. Acad. Sci. USA, 99, 5632-5637.